A biochemical reaction

[Equation]
Polyphosphate + D-Glucose <=> Polyphosphate + D-Glucose 6-phosphate

[Compounds]
  D-Glucose (C00031, C6H12O6)
  D-Glucose 6-phosphate (C00092, C6H13O9P)
  Polyphosphate (C00404, H4P2O7(HPO3)n)

[Substrate-product pairs]
  D-Glucose / D-Glucose 6-phosphate (RC00017)

The reaction described above: polyphosphate:D-glucose 6-phosphotransferase
KEGG reaction R02185

[Enzymes]
  polyphosphate---glucose phosphotransferase (EC 2.7.1.63)

[Cross-references]
  RHEA: 22039
